Zhuang2011 - Ecoli FBA with membrane economics (BioModels MODEL1105030000): tRNA charging
Organism: Escherichia coli
2 reactions and 2 genes.

reaction | equation | compartment | EC | gene rule | PMID
TYRTRS: tyrosyl tRNA synthetase | ATP + tRNA-Tyr + L-Tyrosine -> AMP + Diphosphate + L-Tyrosyl-tRNA-Tyr | cytoplasm | 6.1.1.1 | tyrS | -
VALTRS: Valyl tRNA synthetase | ATP + tRNA-Val + L-Valine -> AMP + Diphosphate + L-Valyl-tRNA-Val | cytoplasm | 6.1.1.9 | valS | -

Genes: tyrS, valS